WUGSC:H_GS165O14.2: pathway-derived functional interactions
Reactome functional interaction network. Organism: Homo sapiens.

WUGSC:H_GS165O14.2 acts on [activation] AKAP13, ARHGEF1, CACNA1A, CYTH2, DKFZP686N1969, FLJ00017, GBF1, PSCD3, TRIO, VAV1.
WUGSC:H_GS165O14.2 is acted on by [activation] F2RL3.
WUGSC:H_GS165O14.2 is functionally linked, without direction, to [same complex] GNA13, GNAQ, GNGT1, LPAR3.